# C5x-C6a:N1x+*-*+O6a:C1y+O5x-C1c+O6a; N1x-N1b:C5x+*-*+C5a:O2x-O2a
KEGG reaction class RC03170 (atom-type changes at the reaction centre, the different atoms and the matched atoms)

## Substrate-product pairs
Cycloserine / O-Ureido-D-serine

## Reactions
O-Ureido-D-serine + ATP + H2O <=> Cycloserine + CO2 + Ammonia + ADP + Orthophosphate (R10470)

## Pathways
Biosynthesis of various antibiotics (rn00998)
Metabolic pathways (rn01100)
Biosynthesis of secondary metabolites (rn01110)

## Orthologs
O-ureido-D-serine cyclo-ligase [EC:6.3.3.5] (K19727)
